Pathway figure: Identification of a novel tumor angiogenesis inhibitor targeting Shh/Gli1 signaling pathway in Non-small cell lung cancer
Paper: Identification of a novel tumor angiogenesis inhibitor targeting Shh/Gli1 signaling pathway in Non-small cell lung cancer. Xueping Lei, et al. Cell Death Dis. 2020 Apr;11(4):232. PMC7156472, F6
Candidate Homo sapiens genes, from OCR of the figure and alias matching: SHH, GLI1, PDGFRB, MVD

Caption: Our data showed that pristimerin reduced Gli1 distribution in nucleus and then suppressed the activation of Shh/Gli1 signaling pathway, resulting in decreasing MVD and pericyte coverage.
